Cytochrome b (gene CYTB, UniProt Q3L617, BMDBP01468)

Organism: Bos taurus
Type: enzyme
General function: Energy production and conversion
Specific function: Component of the ubiquinol-cytochrome c reductase complex (complex III or cytochrome b-c1 complex) that is part of the mitochondrial respiratory chain. The b-c1 complex mediates electron transfer from ubiquinol to cytochrome c. Contributes to the generation of a proton gradient across the mitochondrial membrane that is then used for ATP synthesis.

Associated metabolites:
Heme